EC 3.2.1.78: mannan endo-1,4-beta-mannosidase (BRENDA) (part 1 of 7)
Reaction: Manbeta(1-4)Manbeta(1-4)Manbeta(1-4)Manbeta(1-4)Man + H2O = Manbeta(1-4)Manbeta(1-4)Man + Manbeta(1-4)Man
Class: Hydrolases > Glycosylases > Glycosidases, i.e. enzymes that hydrolyse O- and S-glycosyl compounds
Synonyms: mannanase, endo-1,4-beta-mannanase, endo-beta-1,4-mannase, mannanase, endo-1,4-beta-, beta-mannanase B, beta-1,4-mannan 4-mannanohydrolase, endo-beta-mannanase, beta-D-mannanase, CelB, 1,4-beta-D-mannan mannanohydrolase, Beta-mannanase, endo-1,4-mannanase, Man II, ManIII, ManA, ManB, LeMAN4, endo-beta-1,4-mannanase, Man26A-50K, Man, (1,4)-beta-D-mannan mannanohydrolase, LeMAN4a, MAN I, endo-beta-D-mannanase, man5D, Man5, Man5A, Man5C, Man4A, Man7, Man26A, ManC, ManH, Man1, Man26b, Man5XZ3, endo-acting beta-1,4-mannanase, Man5P1, mannan endo-1,4-beta-mannanase, GH5-CBM27, endo-1,4-beta-D-mannanase, TpMan, PoMan5A, Rman, endo-mannanase, endo-beta-(1->4)-mannanase, CtManf, endo-beta-1,4-D-mannanase, cold-adapted beta-mannanase, CaMan, beta-1,4-D-mannanase, endo-beta-D-1,4-mannanase, CsMan5, endo-beta-1,4,D-mannanase, ManA/HmA, em26a, MYCTH_99077, ManF, Dtur_0671, TrMan5A, endo-1,4-beta-mannanases, endo-beta-1,4 mannanase, mannan endo-1.4-beta-D-mannosidase, endo-beta-(1,4)-mannanase, ManB-1601, GH 134 beta-1,4-mannanase, GH134, mannan endo-1,4-beta-mannosidase, MAN-P, KMAN-3, ManS2, Man113A, beta-1,4-mannanase, Man134A, ManP, ManEM17, 1,4-beta-mannanase, Man5_8, endo-beta 1,4-mannanase
MetaCyc pathways: beta-(1,4)-mannan degradation; esculetin modification; superpathway of scopolin and esculin biosynthesis
KEGG pathways: Fructose and mannose metabolism

Gubitz, G.M.; Hayn, M.; Sommerauer, M.; Steiner, W. Mannan-degrading enzymes from Sclerotium rolfsii: characterisation and synergism of two endo beta-mannanases and a beta-mannosidase (1996), Bioresour. Technol., 58, 127-135.
Organisms: Athelia rolfsii
Substrates and products: galactoglucomannan + H2O -> ?; galactomannan + H2O -> hydrolyzed galactomannan; glucomannan + H2O -> oligosaccharides; mannan + H2O -> oligosaccharides
Specific activity: 380 µmol/min/mg (41.9 kDa protein); 475 µmol/min/mg (61.2 kDa protein)
Molecular weight: 41900 Da; 61200 Da
pH optimum: 2.9 (61.2 kDa protein); 3.3 (41.9 kDa protein)
Temperature optimum: 72 °C (41.9 kDa protein); 74 °C (61.2 kDa protein)
pH stability: 4-5

Duffaud, G.D.; McCutchen, C.M.; Leduc, P.; Parker, K.N.; Kelly, R.M. Purification and characterisation of extremely thermostable beta-mannanase, beta-mannosidase, and alpha-galactosidase from the hyperthermophilic eubacterium Thermotoga neapolitana 5068 (1997), Appl. Environ. Microbiol., 63, 169-177.
Organisms: Thermotoga neapolitana, Thermotoga neapolitana 5068
Protein: 5068 [Thermotoga neapolitana, Thermotoga neapolitana 5068]
Source tissue: culture filtrate [Thermotoga neapolitana]
Molecular weight: 65000 Da (SDS-PAGE) [Thermotoga neapolitana]
pH optimum: 6.9 [Thermotoga neapolitana]
Temperature optimum: 90-92 °C [Thermotoga neapolitana]
Thermal stability: 91 °C (half-life 13 h) [Thermotoga neapolitana]

Reese, E.T.; Shibata, Y. beta-Mannanases of fungi (1965), Can. J. Microbiol., 11, 167-18.
Organisms: Aspergillus giganteus, Aspergillus luchuensis, Fusicoccum sp., Paecilomyces variotii, Penicillium ochrochloron, Penicillium wortmanni, Talaromyces funiculosus, Talaromyces verruculosus
Natural substrates and products: guar gum + H2O -> mannose + mannobiose + mannotriose [Talaromyces funiculosus, Penicillium wortmanni]; guar gum + H2O -> mannose + mannobiose + mannotriose (product: mannobiose + mannotriose + mannotetraose) [Aspergillus giganteus]
Substrates and products: mannan + H2O -> oligosaccharides (product: dimers, trimers and other) [Paecilomyces variotii, Aspergillus luchuensis, Talaromyces funiculosus, Penicillium wortmanni, Talaromyces verruculosus, Aspergillus giganteus, Penicillium ochrochloron, Fusicoccum sp.]
Source tissue: culture filtrate [Paecilomyces variotii, Aspergillus luchuensis, Talaromyces funiculosus, Penicillium wortmanni, Talaromyces verruculosus, Aspergillus giganteus, Penicillium ochrochloron, Fusicoccum sp.]
pH optimum: 6 [Penicillium wortmanni]
pH range: 3-8 [Paecilomyces variotii, Aspergillus luchuensis, Talaromyces funiculosus, Penicillium wortmanni, Talaromyces verruculosus, Penicillium ochrochloron, Fusicoccum sp.]; 4.5-8 [Aspergillus giganteus]
Temperature optimum: 60-70 °C [Paecilomyces variotii, Aspergillus luchuensis, Talaromyces funiculosus, Penicillium wortmanni, Talaromyces verruculosus, Aspergillus giganteus, Penicillium ochrochloron, Fusicoccum sp.]
Temperature range: 30-70 °C [Penicillium wortmanni]
Storage: cold [Paecilomyces variotii, Aspergillus luchuensis, Talaromyces funiculosus, Penicillium wortmanni, Talaromyces verruculosus, Aspergillus giganteus, Penicillium ochrochloron, Fusicoccum sp.]
Organic solvents: Acetone (may be used in preparations) [Penicillium wortmanni]

Groot, S.P.C.; Kieliszewska-Rokicka, B.; Vermeer, E.; Karsson, C.M. Gibberellin-induced hydrolysis of endosperm cell walls in gibberellin-deficient tomato seeds prior to radicle protrusion (1988), Planta, 174, 500-504.
Organisms: Solanum lycopersicum
Source tissue: seed

Halmer, P.; Bewley, J.D.; Thorpe, T.A. Enzyme to break down lettuce endosperm cell wall during gibberellin- and light-induced germination (1975), Nature, 258, 716-718.
Organisms: Lactuca sativa
Substrates and products: galactoglucomannan + H2O -> ?; glucomannan + H2O -> oligosaccharides; mannan + H2O -> oligosaccharides; mannopentaose + H2O -> mannose + mannobiose + mannotriose + mannotetraose
Inhibitors (-): cycloheximide
Source tissue: endosperm; seed
Molecular weight: 46000 Da (SDS-PAGE)

Yamazaki, N.; Sinner, M.; Dietrichs, H.H. Isolierung und Eigenschaften einer beta-1,4-Mannanase aus Aspergillus niger (1976), Holzforschung, 30, 101-109.
Organisms: Aspergillus niger
Protein: commercial preparations
Substrates and products: galactoglucomannan + H2O -> ?; galactomannan + H2O -> hydrolyzed galactomannan; glucomannan + H2O -> oligosaccharides; mannopentaose + H2O -> mannose + mannobiose + mannotriose + mannotetraose; mannotetraose + H2O -> mannobiose + mannose + mannotriose (product: small amounts of mannose and mannotriose); mannotriose + H2O -> mannobiose + mannose; not: mannobiose
Source tissue: commercial preparation; endosperm; gut
pH optimum: 3; 3.6
Temperature optimum: 80 °C
Thermal stability: 70 °C (stable up to)

McCleary, B.V. Prification of a beta-mannanase enzyme from lucerne seed by substrate affinity chromatography (1978), Phytochemistry, 17, 651-653.
Organisms: Medicago sativa
Protein: lucerne
Substrates and products: galactomannan + H2O -> hydrolyzed galactomannan; mannopentaose + H2O -> mannose + mannobiose + mannotriose + mannotetraose; mannotetraose + H2O -> mannobiose + mannose + mannotriose; soluble mannan + H2O -> mannosyl oligosaccharides
KM: 1.9 mM for soluble mannan
Source tissue: commercial preparation; culture filtrate; endosperm; gut; seed
pH stability: 4-8 (40°C, 1 h)

Halmer, P.; Bewley, J.D. Mannanase production by the lettuce endosperm (1979), Planta, 144, 333-340.
Organisms: Lactuca sativa
Substrates and products: galactoglucomannan + H2O -> ?; glucomannan + H2O -> oligosaccharides; mannan + H2O -> oligosaccharides; mannopentaose + H2O -> mannose + mannobiose + mannotriose + mannotetraose
Inhibitors (-): cycloheximide
Source tissue: endosperm; seed
Molecular weight: 46000 Da (SDS-PAGE)

McCleary, B.V. Modes of action of beta-mannanase enzymes of diverse origin on legume seed galactomannans (1979), Phytochemistry, 18, 757-763.
Organisms: Bacillus subtilis, Basidiomycota, Gleditsia triacanthos, Leucaena leucocephala, Helix pomatia, Medicago sativa
Protein: commercial preparation [Bacillus subtilis, Basidiomycota]; snail [Helix pomatia]; lucerne [Medicago sativa]
Substrates and products: galactomannan + H2O -> hydrolyzed galactomannan [Bacillus subtilis, Medicago sativa, Helix pomatia, Leucaena leucocephala, Basidiomycota, Gleditsia triacanthos]; glucomannan + H2O -> oligosaccharides [Bacillus subtilis, Medicago sativa, Helix pomatia]; mannotetraose + H2O -> mannobiose + mannose + mannotriose [Bacillus subtilis, Medicago sativa, Helix pomatia, Leucaena leucocephala, Basidiomycota, Gleditsia triacanthos]
Source tissue: commercial preparation [Bacillus subtilis, Medicago sativa, Helix pomatia, Leucaena leucocephala, Basidiomycota, Gleditsia triacanthos]; culture filtrate [Bacillus subtilis, Medicago sativa]; endosperm [Bacillus subtilis, Medicago sativa, Helix pomatia]; gut [Bacillus subtilis, Medicago sativa, Helix pomatia, Leucaena leucocephala, Basidiomycota, Gleditsia triacanthos]; seed [Medicago sativa]
Molecular weight: 37000 Da (SDS-PAGE) [Bacillus subtilis, Helix pomatia]; 41000 Da (SDS-PAGE) [Medicago sativa]; 53000 Da (SDS-PAGE) [Basidiomycota]
pH optimum: 3 [Basidiomycota]; 4.5 [Medicago sativa]
Thermal stability: 50 °C (stable below) [Bacillus subtilis, Medicago sativa, Helix pomatia]; 60 °C (stable up to) [Basidiomycota]; 60 °C (for 1 h) [Bacillus subtilis]

Coulombel, C.; Clermont, S.; Foglietti, M.J.; Percheron, F. Transglycosylation reactions catalysed by two beta-mannanases (1981), Biochem. J., 195, 333-335.
Organisms: Streptomyces sp., Trigonella foenum-graecum
Protein: fenugreek [Trigonella foenum-graecum]
Substrates and products: mannotetraose + H2O -> mannobiose + mannose + mannotriose [Streptomyces sp.]; transglycosylation reaction, Streptomyces: transfer of one mannose unit from oligosaccharides, fenugreek: transfer of oligomannose residues [Trigonella foenum-graecum]

Araki, T. Purification and characterization of an endo-beta-mannanase from Aeromonas sp. F-25 (1983), J. Fac. Agric. Kyushu Univ., 27, 89-98.
Organisms: Aeromonas hydrophila
Protein: anearogenes
Substrates and products: galactomannan + H2O -> hydrolyzed galactomannan; glucomannan + H2O -> oligosaccharides (product: of various size); mannan + H2O -> oligosaccharides (codium, coffee); mannopentaose + H2O -> mannose + mannobiose + mannotriose + mannotetraose; mannotetraose + H2O -> mannobiose + mannose + mannotriose; not: mannobiose
Metals and ions: Ca2+ (stimulates)
Inhibitors (-): Ag+; Cu2+; Fe3+; Hg2+; p-chloromercuribenzoate; Pb2+; Zn2+
Specific activity: 201 µmol/min/mg
Source tissue: culture medium
Molecular weight: 24000 Da (gel filtration)
pH optimum: 5.5
pH stability: 5-9
Thermal stability: 40 °C (stable up to)
Storage: dialyzed

Shimizu, K.; Ishihara, M. Isolation and characterization of oligosaccharides from the hydrolyzate of larch wood glucomannan with endo-beta-D-mannanase (1983), Agric. Biol. Chem., 47, 949-955.
Organisms: Tyromyces palustris
Substrates and products: glucomannan + H2O -> oligosaccharides (product: of various size)
Source tissue: endosperm

Loos, E.; Meindl, D. Cell wall-lytic activity in Chlorella fusca (1984), Planta, 160, 357-362.
Organisms: [Chlorella] fusca
Natural substrates and products: mannan + H2O -> (not stated)
Substrates and products: mannan + H2O -> (not stated)
Molecular weight: 25000 gel filtration; 27000 gel filtration; 44000 SDS-PAGE; 70000 gel filtration
Specific activity (µmol/min/mg): additional information

Zemek, J.; Marvanova, L.; Kuniak, L.; Kadlecikova, B. Hydrolytic enzymes in aquatic hyphomycetes (1985), Folia Microbiol. (Praha), 30, 363-372.
Organisms: Alatospora acuminata, Articulospora tetracladia, Gyoerffyella rotula, Gyoerffyella speciosa, Lemonniera aquatica, Lemonniera terrestris

Loos, E.; Meindl, D. Cell-wall-bound lytic activity in Chlorella fusca: function and characterization of an endo-mannanase (1985), Planta, 166, 557-562.
Organisms: [Chlorella] fusca
Natural substrates and products: mannan + H2O -> ?
Molecular weight: 25000 Da (gel filtration); 27000 Da (gel filtration); 44000 Da (SDS-PAGE); 70000 Da (gel filtration)

Park, G.G.; Kusakabe, I.; Komatsu, Y.; Kobayashi, H.; Yasui, T.; Murakami, K. Purification and some properties of beta-mannanase from Penicillium purpurogenum (1987), Agric. Biol. Chem., 51, 2709-2716.
Organisms: Talaromyces purpureogenus
Substrates and products: galactomannan + H2O -> hydrolyzed galactomannan; mannotetraose + H2O -> mannobiose + mannose + mannotriose; mannotriose + H2O -> mannobiose + mannose (product: not)
Metals and ions: Mg2+ (slight activation)
Inhibitors (-): Hg2+
Specific activity: 21 µmol/min/mg
Source tissue: culture filtrate
Molecular weight: 57000 Da (SDS-PAGE)
pH optimum: 5
pH range: 3-8 (pH 3: 15% of maximal activity)
Temperature optimum: 70 °C
Temperature range: 30-80 °C (30°C: about 25% of maximal activity, 80°C: about 30% of maximal activity)
pH stability: 4.5-8
Thermal stability: 65 °C (stable up to)

Akino, T.; Nakamura, N.; Horikoshi, K. Characterization of three beta-mannanases of an alkalophilic Bacillus sp. (1988), Agric. Biol. Chem., 52, 773-779.
Organisms: Bacillus sp. (in: Bacteria)
Protein: M-I, M-II, M-III
Substrates and products: galactoglucomannan + H2O -> ?; glucomannan + H2O -> oligosaccharides; mannan + H2O -> oligosaccharides; mannopentaose + H2O -> mannose + mannobiose + mannotriose + mannotetraose; mannotetraose + H2O -> mannobiose + mannose + mannotriose (product: small amounts of mannose and mannotriose); mannotriose + H2O -> mannobiose + mannose; not: mannobiose
Activators (+): cysteine (slight activation)
Inhibitors (-): Ag+; N-bromosuccinimide
KM: copra beta-mannan: 2.0 mg/ml, locust bean beta-mannan: 3.8 mg/ml, konjak beta-mannan: 7.7 mg/ml, carob galactomannan: 0.9 mg/ml
Specific activity: 470 µmol/min/mg
Localisation: extracellular
Source tissue: endosperm
Molecular weight: 42000 Da (M-III, SDS-PAGE); 58000 Da (M-I, SDS-PAGE); 59000 Da (M-II, SDS-PAGE)
pH optimum: 8.5 (M-III, at 65°C); 9 (M-I, M-II, at 60°C)
pH range: 6-10
Temperature optimum: 60 °C (M-I, M-II); 65 °C (M-III)
Temperature range: 50-70 °C
Purification: M-I, M-II, M-III

Spyropoulos, C.G.; Reid, J.S.G. Water stress and galactomannan breakdown in germinated fenugreek seeds. Stress affects the production and the activities in vivo of galactomannan-hydrolysing enzymes (1988), Planta, 174, 473-478.
Organisms: Trigonella foenum-graecum
Protein: fenugreek
Substrates and products: transglycosylation reaction, Streptomyces: transfer of one mannose unit from oligosaccharides, fenugreek: transfer of oligomannose residues

McCleary, B.V. beta-D-Mannanase (1988), Methods Enzymol., 160, 596-610.
Organisms: Aspergillus niger, Bacillus subtilis, Cyamopsis tetragonoloba, Helix pomatia, Irpex lacteus, Medicago sativa
Protein: commercial preparations [Aspergillus niger]; commercial preparation [Bacillus subtilis]; guar [Cyamopsis tetragonoloba]; snail [Helix pomatia]; lucerne [Medicago sativa]
Substrates and products: galactoglucomannan + H2O -> ? [Bacillus subtilis, Aspergillus niger, Medicago sativa, Helix pomatia, Cyamopsis tetragonoloba, Irpex lacteus]; galactomannan + H2O -> hydrolyzed galactomannan [Bacillus subtilis, Aspergillus niger, Medicago sativa, Helix pomatia]; glucomannan + H2O -> oligosaccharides [Bacillus subtilis, Aspergillus niger, Medicago sativa, Helix pomatia, Cyamopsis tetragonoloba, Irpex lacteus]; mannan + H2O -> oligosaccharides [Bacillus subtilis, Aspergillus niger, Medicago sativa, Helix pomatia, Cyamopsis tetragonoloba, Irpex lacteus]; mannopentaose + H2O -> mannose + mannobiose + mannotriose + mannotetraose [Bacillus subtilis, Aspergillus niger, Medicago sativa, Helix pomatia, Cyamopsis tetragonoloba, Irpex lacteus]; mannotetraose + H2O -> mannobiose + mannose + mannotriose [Bacillus subtilis, Medicago sativa, Helix pomatia]; mannotetraose + H2O -> mannobiose + mannose + mannotriose (product: small amounts of mannose and mannotriose) [Aspergillus niger]; mannotriose + H2O -> mannobiose + mannose [Aspergillus niger]; not: mannobiose [Aspergillus niger]; soluble mannan + H2O -> mannosyl oligosaccharides [Medicago sativa]
KM: 1.9 mM for soluble mannan [Medicago sativa]
Specific activity: 39 µmol/min/mg [Aspergillus niger]; 125 µmol/min/mg [Cyamopsis tetragonoloba]; 514 µmol/min/mg [Bacillus subtilis]
Source tissue: commercial preparation [Bacillus subtilis, Aspergillus niger, Medicago sativa, Helix pomatia]; culture filtrate [Bacillus subtilis, Medicago sativa, Irpex lacteus]; endosperm [Bacillus subtilis, Aspergillus niger, Medicago sativa, Helix pomatia, Cyamopsis tetragonoloba, Irpex lacteus]; gut [Bacillus subtilis, Aspergillus niger, Medicago sativa, Helix pomatia]; seed [Medicago sativa]
Molecular weight: 37000 Da (SDS-PAGE) [Bacillus subtilis, Helix pomatia]; 41000 Da (SDS-PAGE) [Medicago sativa]; 45000 Da [Aspergillus niger]
pH optimum: 3 [Aspergillus niger]; 3.6 [Aspergillus niger]; 4 [Cyamopsis tetragonoloba]; 4.5-5.5 [Helix pomatia]; 5-6 [Bacillus subtilis]
pH range: 3-8 [Aspergillus niger]
Temperature optimum: 80 °C [Aspergillus niger]
pH stability: 4-8 (40°C, 1 h) [Medicago sativa]; 5-8 [Helix pomatia]
Thermal stability: 39 °C (4 h, stable between pH 5 and 7) [Aspergillus niger]; 50 °C (stable below) [Bacillus subtilis, Medicago sativa, Helix pomatia]; 70 °C [Aspergillus niger]
Storage: 4°C, stable for 18 h, pH 4-10 [Aspergillus niger]

Dulson, J.; Bewley, J.D. Mannanse from Lactuca sativa: Metabolic requirements for production and partial purification (1989), Phytochemistry, 28, 363-369.
Organisms: Lactuca sativa
Substrates and products: galactoglucomannan + H2O -> ?; glucomannan + H2O -> oligosaccharides; mannopentaose + H2O -> mannose + mannobiose + mannotriose + mannotetraose
Inhibitors (-): cycloheximide
Source tissue: endosperm; seed
Molecular weight: 46000 Da (SDS-PAGE)

Halmer, P. De novo synthesis of mannanase by the endosperm of Lactuca sativa (1989), Phytochemistry, 28, 371-379.
Organisms: Lactuca sativa
Substrates and products: galactoglucomannan + H2O -> ?; glucomannan + H2O -> oligosaccharides; mannopentaose + H2O -> mannose + mannobiose + mannotriose + mannotetraose
Inhibitors (-): cycloheximide
Source tissue: endosperm; seed
Molecular weight: 46000 Da (SDS-PAGE)

Wozniewski, T.; Blaschek, W.; Fransz, G. Isolation and characterization of an endo-beta-mannanase of Lilium testaceum bulbs (1992), Phytochemistry, 31, 3365-3370.
Organisms: Lilium testaceum
Substrates and products: glucomannan + H2O -> oligosaccharides
Source tissue: bulb
Molecular weight: 33000 Da (gel filtration)
pH optimum: 4.5
Temperature optimum: 40 °C

Ademark, P.; Carga, A.; Medve, J.; Harjunpää, V.; Drakenberg, T.; Tjerneld, F.; Stalbrand, H. Softwood hemicellulose-degrading enzymes from Aspergillus niger: Purification and properties of a beta-mannase (1998), J. Biotechnol., 63, 199-210.
Organisms: Aspergillus niger
Molecular weight: 40000 Da
Thermal stability: 50 °C

Bewley, J.D.; Burton, R.A.; Morohashi, Y.; Fincher, G.B. Molecular cloning of a cDNA encoding a (1->4)-beta-mannan endohydrolase from the seeds of germinated tomato (Lycopersicon esculentum) (1997), Planta, 203, 454-459.
Organisms: Solanum lycopersicum
Protein: MAN4 (Q8L5J1)
Source tissue: seed
Molecular weight: 38950 Da (calculation from sequence of DNA)

Tamaru, Y.; Araki, T.; Morishita, T.; Kimura, T.; Sakka, K.; Ohmiya, K. Cloning, DNA sequencing, and expression of the beta-1,4-mannanase gene from a marine bacterium, Vibrio sp. strain MA-138 (1997), J. Ferment. Bioeng., 83, 201-205.
Organisms: Vibrio sp., Vibrio sp. MA-138
Substrates and products: glucomannan + H2O -> oligosaccharides [Vibrio sp., Vibrio sp. MA-138]; mannan + H2O -> oligosaccharides [Vibrio sp., Vibrio sp. MA-138]
Molecular weight: 41000 Da (recombinant protein expressed in E. coli, SDS-PAGE) [Vibrio sp.]; 43100 Da (calculation from sequence of DNA) [Vibrio sp.]
pH optimum: 7.5 [Vibrio sp.]
Temperature optimum: 45 °C [Vibrio sp.]
Cloning: expression in Escherichia coli [Vibrio sp.]
Purification: recombinant protein expressed in Escherichia coli [Vibrio sp.]

Christgau, S.; Kauppinen, S.; Vind, J.; Kofod, L.V.; Dalboge, H. Expression cloning, purification and characterization of a beta-1,4-mannanase from Aspergillus aculeatus (1994), Biochem. Mol. Biol. Int., 33, 917-925.
Organisms: Aspergillus aculeatus
Specific activity: 60 µmol/min/mg
Molecular weight: 45000 Da (recombinant protein expressed in Aspergillus oryzae, SDS-PAGE)
pH optimum: 5 (recombinant protein)
Temperature optimum: 60 °C (recombinant protein from Aspergillus oryzae, SDS-PAGE)
pH stability: 2.5-10 (recombinant protein expressed in Aspergillus oryzae)
Thermal stability: 70 °C (recombinant protein from Aspergillus oryzae)
Cloning: expression in Aspergillus oryzae
Purification: recombinant protein expressed in Aspergillus oryzae

Gibbs, M.D.; Reeves, R.A.; Sunna, A.; Bergquist, P.L. Sequencing and expression of a beta-mannanase gene from the extreme thermophile Dictyoglomus thermophilum Rt46B.1, and characteristics of the recombinant enzyme (1999), Curr. Microbiol., 39, 351-357.
Organisms: Dictyoglomus thermophilum, Dictyoglomus thermophilum Rt46B.1
Protein: Rt46B.1 [Dictyoglomus thermophilum, Dictyoglomus thermophilum Rt46B.1]
Substrates and products: galactomannan + H2O -> hydrolyzed galactomannan [Dictyoglomus thermophilum, Dictyoglomus thermophilum Rt46B.1]
Molecular weight: 40000 Da [Dictyoglomus thermophilum]
pH optimum: 5 [Dictyoglomus thermophilum]
Temperature optimum: 80 °C [Dictyoglomus thermophilum]
Thermal stability: 80 °C (no loss of activity over 16 h) [Dictyoglomus thermophilum]

Zakaria, M.M.; Yamamoto, S.; Yagi, T. Purification and characterization of an endo-1,4-beta-mannanase from Bacillus subtilis KU-1 (1998), FEMS Microbiol. Lett., 158, 25-31.
Organisms: Bacillus subtilis, Bacillus subtilis KU-1
Protein: KU-1 [Bacillus subtilis, Bacillus subtilis KU-1]
Inhibitors (-): Ag+ [Bacillus subtilis]; Cr3+ [Bacillus subtilis]; Cu2+ [Bacillus subtilis]; Hg2+ [Bacillus subtilis]; Mn2+ [Bacillus subtilis]
Source tissue: culture filtrate [Bacillus subtilis]
Molecular weight: 39000 Da (SDS-PAGE, 40000 by gel filtration) [Bacillus subtilis]
pH optimum: 7 [Bacillus subtilis]
Temperature optimum: 50-55 °C [Bacillus subtilis]
Thermal stability: 60 °C (for 1 h) [Bacillus subtilis]

Gibbs, M.D.; Elinder, A.U.; Reeves, R.A.; Bergquist, P.L. Sequencing, cloning and expression of a beta-1,4-mannanase gene, manA, from the extremely thermophilic anaerobic bacterium, Caldicellulosirutor Rt8B.4 (1996), FEMS Microbiol. Lett., 141, 37-43.
Organisms: Caldicellulosiruptor sp., Caldicellulosiruptor sp. Rt8B.4
Protein: Rt8B.4 [Caldicellulosiruptor sp., Caldicellulosiruptor sp. Rt8B.4]
pH stability: 4.5-9 [Caldicellulosiruptor sp.]

Hossain, M.Z.; Abe, J.; Hizukuri, S. Multiple forms of beta-mannanase from Bacillus sp. KK01 (1996), Enzyme Microb. Technol., 18, 95-98.
Organisms: Bacillus subtilis, Bacillus subtilis KK01
Protein: KK01 [Bacillus subtilis, Bacillus subtilis KK01]
Natural substrates and products: locust bean gum + H2O -> mannose + galactose [Bacillus subtilis, Bacillus subtilis KK01]
Substrates and products: mannan + H2O -> oligosaccharides [Bacillus subtilis, Bacillus subtilis KK01]
Source tissue: culture filtrate [Bacillus subtilis]
pH optimum: 7.1 [Bacillus subtilis]
Temperature optimum: 50-60 °C (for four enzyme forms) [Bacillus subtilis]
Purification: four enzyme forms [Bacillus subtilis]

Sunna, A.; Gibbs, M.D.; Chin, C.W.J.; Nelson, P.J.; Bergquist, P.L. A gene encoding a novel multidomain beta-1,4-mannanase from Caldibacillus cellulovorans and action of the recombinant enzyme on kraft pulp (2000), Appl. Environ. Microbiol., 66, 664-670.
Organisms: [Caldibacillus] cellulovorans
Purification: recombinant protein containing active protein domain

McCutchen, C.M.; Duffaud, G.D.; Leduc, P.; Petersen, A.R.H.; Tayal, A.; Khan, S.A.; Kelly, R.M. Characterization of extremely thermostable enzymatic breakers (alpha-1,6-galactosidase and beta-1,4-mannanase) from the hyperthermophilic bacterium Thermotoga neapolitana 5068 for hydrolysis of guar gum (1996), Biotechnol. Bioeng., 52, 332-339.
Organisms: Thermotoga neapolitana
Source tissue: culture filtrate
Molecular weight: 55000 Da
pH optimum: 7.1 (at 91°C)
Temperature optimum: 90-92 °C
Thermal stability: 91 °C (half-life 13 h)

Tamaru, Y.; Araki, T.; Amagoi, H.; Mori, H.; Morishita, T. Purification and characterization of an extracellular mannanase from a marine bacterium, Vibrio sp. strain MA-138 (1995), Appl. Environ. Microbiol., 61, 4454-4458.
Organisms: Vibrio sp., Vibrio sp. MA-138
Natural substrates and products: ivory nut mannan + H2O -> mannobiose + mannotriose [Vibrio sp., Vibrio sp. MA-138]; locust bean gum + H2O -> mannose + galactose [Vibrio sp., Vibrio sp. MA-138]
Substrates and products: mannan + H2O -> oligosaccharides [Vibrio sp., Vibrio sp. MA-138]; mannopentaose + H2O -> mannose + mannobiose + mannotriose + mannotetraose [Vibrio sp., Vibrio sp. MA-138]
Post-translational modification: glycoprotein [Vibrio sp.]
Molecular weight: 49000 Da (SDS-PAGE) [Vibrio sp.]
pH optimum: 6.5 [Vibrio sp.]
Temperature optimum: 40 °C [Vibrio sp.]

Talbot, G.; Sygusch, J. Purification and characterization of themostable beta-mannanase and alpha-galactosidase from Bacillus stearothermophilus (1990), Appl. Environ. Microbiol., 56, 3505-3510.
Organisms: Geobacillus stearothermophilus
Natural substrates and products: locust bean gum + H2O -> mannose + galactose
Subunits: dimer (2 * 73000, SDS-PAGE)
Molecular weight: 73000 Da (2 * 73000, SDS-PAGE); 162000 Da (dimeric protein, SDS-PAGE)
pH optimum: 5.5-7.5
Thermal stability: 65 °C (completely stable at)

Xu, B.; Munoz, I.I.; Janson, J.C.; Stahlberg, J. Crystallization and X-ray analysis of native and selenomethionyl beta-mannanase Man5A from blue mussel, Mytilus edulis, expressed in Pichia pastoris (2002), Acta Crystallogr. Sect. D, 58, 542-545.
Organisms: Mytilus edulis
Crystal structure: both native protein and selenomethionyl derivative, enzyme expressed in Pichia pastoris
Cloning: expressed in Pichia pastoris

Politz, O.; Krah, M.; Thomsen, K.K.; Borriss, R. A highly thermostable endo-(1,4)-beta-mannanase from the marine bacterium Rhodothermus marinus (2000), Appl. Microbiol. Biotechnol., 53, 715-721.
Organisms: Rhodothermus marinus
Protein: manA (P49425) (ATCC 43812)
Substrates and products: carob-galactomannan + H2O -> ? (i.e. locust bean gum); guar gum + H2O -> ?; requires at least five sugar moieties for effective catalytic activity, no substrate: yeast mannan
Subunits: x * 113000, deduced from gene sequence, upon expression in Escherichia coli, two fragments of 45000 and 50000 Da; C-terminal domain of 550 amino acid residues with homology to glycosidase family 26
Molecular weight: 113000 Da (x * 113000, deduced from gene sequence, upon expression in Escherichia coli, two fragments of 45000 and 50000 Da)
pH optimum: 5.4
Temperature optimum: 85 °C
Thermal stability: 70 °C (1 h, 70% residual activity, truncated protein fragments produced in Escherichia coli, 1 h, 87% residual activity, protein derived from Rhodothermus marinus); 90 °C (1 h, 25% residual activity, truncated protein fragments produced in Escherichia coli)

Hogg, D.; Woo, E.J.; Bolam, D.N.; McKie, V.A.; Gilbert, H.J.; Pickersgill, R.W. Crystal structure of mannanase 26A from Pseudomonas cellulosa and analysis of residues involved in substrate binding (2001), J. Biol. Chem., 276, 31186-31192.
Organisms: Cellvibrio japonicus
Substrates and products: 2,4-dinitrophenyl-beta-mannobioside + H2O -> 2,4-dinitrophenol + beta-mannobiose
KM: 0.00066 mM for 2,4-dinitrophenyl-beta-mannobioside (pH 6.5, mutant E212A); 0.00074 mM for 2,4-dinitrophenyl-beta-mannobioside (pH 6.5, mutant Y285A); 0.0014 mM for 2,4-dinitrophenyl-beta-mannobioside (pH 6.5, mutant D283H); 0.0037 mM for 2,4-dinitrophenyl-beta-mannobioside (pH 6.5, mutant H211A/D283A); 0.0068 mM for 2,4-dinitrophenyl-beta-mannobioside (pH 6.5, mutant H211A); 0.0093 mM for 2,4-dinitrophenyl-beta-mannobioside (pH 6.5, wild type); 0.01 mM for 2,4-dinitrophenyl-beta-mannobioside (pH 6.5, mutant H211N); 0.0141 mM for 2,4-dinitrophenyl-beta-mannobioside (pH 6.5, mutant W162A); 0.0149 mM for 2,4-dinitrophenyl-beta-mannobioside (pH 6.5, mutant W156A); 0.0166 mM for 2,4-dinitrophenyl-beta-mannobioside (pH 6.5, mutant D283A); 0.0205 mM for 2,4-dinitrophenyl-beta-mannobioside (pH 6.5, mutant W217A); 0.04 mM for 2,4-dinitrophenyl-beta-mannobioside (pH 6.5, mutant H143A)
Variants: D283A (increase of Km-value by about 80%); D283H (dramatic decrease of Km-value); E212A (dramatic decrease of Km-value); H143A (decrease of Km-value by about 50%); H211A (decrease of Km-value by about 30%); H211N (dramatic decrease of Km-value); H211N/D283H (decrease of Km-value by about 50%); W156A (increase of Km-valueby almost 80%); W162A (increase of Km-value by about 50%); W217A (increase of Km-value by more than 100%); Y285A (dramatic decrease of Km-value)
Subunits: Trp360 is critical in substrate binding at -1 subsite, Tyr285 works as nucleophile catalyst, Trp217 and Trp162 are important for the activity against mannooligosaccharides but less important for activity against polysaccharides

Xu, B.; Hagglund, P.; Stalbrand, H.; Janson, J.C. endo-beta-1,4-Mannanases from blue mussel, Mytilus edulis: purification, characterization, and mode of action (2002), J. Biotechnol., 92, 267-277.
Organisms: Mytilus edulis
Protein: isozymes ManA, ManB
Substrates and products: ivory nut mannan + H2O -> ?; locust bean gum + H2O -> ?; no substrate: xylan, caroxymethyl cellulose, cellulose, mannan
Subunits: monomer (1 * 39216, ManA, 1 * 39265, ManB, MALDI-TOF spectrometry)
Molecular weight: 39000 Da (gel filtration, ManA and ManB); 39216 Da (1 * 39216, ManA, 1 * 39265, ManB, MALDI-TOF spectrometry); 39265 Da (1 * 39216, ManA, 1 * 39265, ManB, MALDI-TOF spectrometry)
pH optimum: 5.2
Temperature range: 50-55 °C
pI: 6.9 (isoelectric focusing)
pH stability: 4-9
Thermal stability: 40 °C (unstable above)
Renaturation: can be completely renatured after denaturation in 6 M guanidine hydrochloride
Names used: ManA; ManB

Carrington, C.M.S.; Vendrell, M.; Dominguez-Puigjaner, E. Characterisation of an endo-(1,4)-b-mannanase (LeMAN4) expressed in ripening tomato fruit (2002), Plant Sci., 163, 599-606.
Organisms: Solanum lycopersicum
Protein: MAN4 (Q8L5J1) (var. Mill.)
Substrates and products: galactomannan + H2O -> ?; glucomannan + H2O -> ?; mannan + H2O -> ?
Source tissue: flower; fruit (red fruit, not during early stages of ripening); not in leaf
Post-translational modification: proteolytic modification (amino acid sequence contains a signal peptide cleavage site between residues 21-22, targeting sequence for cell wall)
Subunits: x * 42400, deduced from gene sequence, mature protein
Molecular weight: 42400 Da (x * 42400, deduced from gene sequence, mature protein)
pI: 4.6-4.7 (calculated from amino acid sequence); 9 (isoelectric focusing)
Names used: LeMAN4

Marraccini, P.; Rogers, W.J.; Allard, C.; Andre, M.L.; Caillet, V.; Lacoste, N.; Lausanne, F.; Michaux, S. Molecular and biochemical characterization of endo-beta-mannanases from germinating coffee (Coffea arabica) grains (2001), Planta, 213, 296-308.
Organisms: Coffea arabica
Protein: isozymes ManA, ManB with at least 7 isomers
Substrates and products: mannohexaose + H2O -> 2 mannotriose (product: main product); mannopentaose + H2O -> mannotriose + mannobiose (product: main products); no substrate: mannotriose, mannobiose, enzyme requires a minimum of four sugar units in substrates
Specific activity: 1400 µmol/min/mg (ManB, 37°C, pH 5.0)
Source tissue: seed (germinating)
Post-translational modification: glycoprotein (two putative N-glycosilation sites, ManB)
Subunits: x * 43000, ManB, SDS-PAGE
Molecular weight: 43000 Da (x * 43000, ManB, SDS-PAGE)
pI: 5.5 (chromatofocusing, 7 isomers)
Cloning: both ManA and ManB